Pathway figure: Ferroptosis
Paper: Targeting ferroptosis for cancer therapy: exploring novel strategies from its mechanisms and role in cancers. Minlin Jiang, et al. Transl Lung Cancer Res. 2020 Aug;9(4):1569-1584. PMC7481593, F1
Text mining of the figure suggests these Homo sapiens genes: TF, ADA, STEAP3, ACSL4, IREB2, GSS, HMGCR, LPCAT3, NCOA4, GPX4, SLC3A2

Caption: Mechanisms of ferroptosis. Mechanisms of Ferroptosis. Excess irons are regarded as an important factor for ferroptosis. The circulated iron (Fe3+) combined with transferrin (TF) enters into cells mediated by transferrin receptor (TFR). Under the catalysis of iron oxide reductase STEAP3, Fe3+ can be deoxidized to Fe2+ and ultimately, releasing it into labile iron pool (LIP) mediated by DMT1. LIP consists of iron from endosomal uptake of circulated iron and ferritin degradation (ferritinophagy). System Xc-mediate the uptake of cystine (Cys2). Cys2, glutamate (Glu) and glycine (Gly) are materials of glutathione (GSH), which is an important antioxidant in cells. Transsulfurylation pathway may also increase the level of cysteine transformed from methionine (Met). Cysteine can be imported directly by alanine/serine/cysteine transporter (system ASC) under reducing conditions. The uptake of free PUAs such as arachidonic acid (AA) or adrenoxyl (AdA) mediated by fatty acid translocase (FAT) and fatty acid transport protein (FATP) can be converted to membrane phospholipids by enzyme acyl-CoA synthetase long-chain family member 4 (ACSL4) and lysophosphatidylcholine acyltransferase 3 (LPCAT3), which is important to ROS generation. PE-PUFAs can be oxidized to PE-PUFAs-OOH by lipoxygenases (LOXs), leading to ferroptosis. GPX4 roles as a protector to transfer PE-PUFAs-OOH to PE-OH. CoQ10, coenzyme Q10; DMT1, divalent metal transporter 1; FPN, ferroportin; Gln, glutamine; HAMP, hepcidin antimicrobial peptide; HMGCR, 3-hydroxy-3-methylglutaryl-CoA reductase; IREB2, iron-responsive element binding protein 2; NCOA4, Nuclear receptor coactivator 4; STEAP3: six-transmembrane epithelial antigen of the prostate 3.
